4-Hydroxy-4-(methylnitrosoamino)-1-(3-pyridinyl)-1-butanone (cpd20820) in ModelSEED biochemistry

formula C10H13N3O3, charge 0, mass 223.0; SMILES CN(N=O)C(O)CCC(=O)c1cccnc1; InChIKey UIPLZNGNFRQXQE-UHFFFAOYSA-N

KEGG C19566

Formed in:
- NADPH + O2 + H+ + NNK (carcinogen) => H2O + NADP + 4-Hydroxy-4-(methylnitrosoamino)-1-(3-pyridinyl)-1-butanone (rxn16260)
Consumed in:
- 4-Hydroxy-4-(methylnitrosoamino)-1-(3-pyridinyl)-1-butanone <=> 4-Oxo-1-(3-pyridyl)-1-butanone + N-nitrosomethanamine (rxn16270)